Reaction: sedoheptulose 1-phosphate = L-erythrose + 2 H(+) + dihydroxyacetone phosphate
Mass and charge balanced.

The same reaction in each source database:
- SABIO-RK: Sedoheptulose 1-phosphate = Glycerone phosphate + Erythrose

Names: fructose-bisphosphate aldolase
EC numbers: 4.1.2.13 (fructose-bisphosphate aldolase)
Source identifiers: SABIO-RK 15741
MetaNetX MNXR195127
